MAP3K21 (Homo sapiens): relations recorded in Comparative Toxicogenomics Database
Gene-to-gene relations here were derived automatically, often by joining two papers through a shared chemical. They need not mean that one gene acts on the other.

MAP3K21 has its expression controlled by NOG [PMID 27188386].
MAP3K21 has its state changed by AQP7 [PMID 11972053, 32406909]; AQP9 [PMID 11972053, 19341753, 32406909]; AS3MT [PMID 28537708, 32406909]; CTSL [PMID 23968587, 32406909]; GSTO1 [PMID 16930657, 32406909]; PNP [PMID 12928150, 19248796, 32406909]; SLCO1B1 [PMID 16479312, 32406909].
MAP3K21 is affected by (+)-catechin [PMID 24763279]; 17beta-estradiol [PMID 23019147, 31614463]; Arsenic [PMID 32525701]; FR900359 [PMID 37730182]; N(alpha)-methyl-L-tryptophan [PMID 31054353]; aflatoxin B1 [PMID 30157460]; aristolochic acid A [PMID 33212167]; arsenite(3-) [PMID 32406909]; benzo[a]pyrene [PMID 27901495]; calcitriol [PMID 16002434]; carbamazepine [PMID 25979313]; copper(II) oxide [PMID 22077320]; copper(II) sulfate [PMID 19549813]; cyclosporin A [PMID 20106945]; dorsomorphin [PMID 27188386]; entinostat [PMID 26272509, 27188386]; perfluorooctane-1-sulfonic acid [PMID 27153767]; potassium chromate [PMID 22714537]; trichostatin A [PMID 24935251]; valproic acid [PMID 19101580, 23179753, 24383497, 26272509, 27188386, 28001369].
MAP3K21 is in a complex with G3BP1.